OR8H1 (Homo sapiens): relations recorded in Comparative Toxicogenomics Database

OR8H1 is affected by Arsenic [PMID 25304211]; benzo[a]pyrene [PMID 27901495]; copper(II) sulfate [PMID 19549813]; zoledronic acid [PMID 24714768].